Chemotypes and Their Stability in Mentha longifolia (L.) L.—A Comprehensive Study of Five Accessions
Chemotypes and Their Stability in Mentha longifolia (L.) L.—A Comprehensive Study of Five Accessions. Katalin Patonay, et al. Plants (Basel). 2021 Nov;10(11):2478. PMC8622948, F1

A grouping of M. longifolia essential oil constituents based on structure and biogenetic origin, primarily based on Başer et al., 1999 [], and Llorens-Molina, 2015 []. Solid lines indicate frequent components or groups, broken ones symbolize those which are rather rare or detected only once. Individual compound names next to the arrows are important intermediates of the pathway between the initial and the final compound group, based on []. ‘No data found for Mentha spp.’: the description of the branches of the metabolic pathway of α-terpinyl cation to thujane-backbone monoterpenes and to γ-terpinene derivatives was not found in the literature on Mentha spp., although the steps of these pathways are known from other Lamiaceae plants [,].
